Calreticulin-3 (gene CALR3, UniProt Q2TBR8, BMDBP02046)

Organism: Bos taurus
Type: enzyme
General function: Involved in calcium ion binding
Specific function: During spermatogenesis, may act as a lectin-independent chaperone for specific client proteins such as ADAM3. CALR3 capacity for calcium-binding may be absent or much lower than that of CALR. Required for sperm fertility (By similarity).

Associated metabolites
Sucrose; Calcium; Zinc